Metabolic dysregulation in GC‐derived B‐cell lymphoma
Germinal center‐derived lymphomas: The darkest side of humoral immunity. Coraline Mlynarczyk, et al. Immunol Rev. 2019 Mar;288(1):214-239. PMC6518944, F3

Metabolic dysregulation in GC‐derived B‐cell lymphoma. In the mitochondrion, the tricarboxylic acid (TCA) cycle produces reduced NADH and FADH2 that are used by complexes I to V of the electron transport chain (ETC) to generate ATP through oxidative phosphorylation (oxphos). The TCA can be fueled by fatty acid‐ or pyruvate‐derived acetyl‐CoA. Alternatively, glutamine can be used to generate alpha‐ketoglutarate (aKG). DLBCLs have developed dependency on SIRT3 to replenish the TCA cycle (also known as anaplerosis). SIRT3 stimulates glutaminolysis by activating the glutamine dehydrogenase (GDH). Glucose can be converted into pyruvate through glycolysis or used through the pentose phosphate pathway (PPP) to generate ribose 5‐phosphate (R5P) and NADPH. Some GC‐derived B‐cell lymphomas depend on PP2A and G6PD, a key PPP enzyme, to switch glucose carbon usage from glycolysis to the PPP. This provides antioxidant protection and supports ribonucleotide biosynthesis in proliferating cells. Pyruvate can also be converted into lactate as part of the “aerobic glycolysis” that tumor cells use to “bypass” the TCA cycle, to generate some ATP and to create biomass. This is known as the Warburg effect and can be induced by MYC and HIF1‐alpha stabilization in DLBCL and FL. Finally, mTORC1 activation in the GC happens downstream of T cell‐positive selection signals via the PI3K/Akt/mTOR pathway or downstream of nutrient signaling via activation of RagA/C and the v‐ATPase. These components either carry gain‐of‐function (GOF) mutations, are hyper‐activated, or are expressed at high levels in GC‐derived B‐cell lymphomas, resulting in mTORC1 constitutive activation. mTORC1 is the master regulator of anabolism and while constitutive activation is detrimental to GC B cells, it appears to favor lymphoma growth. G6PD, glucose‐6‐phosphate dehydrogenase; ROS, reactive oxygen species; v‐ATPase, vacuolar ATPase proton pump

Text mining of the figure suggests these Homo sapiens genes: PAX5, IKZF1, G6PD, MTOR, HIF1A, MYC, SIRT3
